Organism: Thermotoga neapolitana (strain ATCC 49049 / DSM 4359 / NBRC 107923 / NS-E)

Member: Glucose-1-phosphate adenylyltransferase, gene glgC (CTN_0446), UniProt B9K6N9, EC 2.7.7.27
  alpha-D-glucose 1-phosphate + ATP + H(+) = ADP-alpha-D-glucose + diphosphate [RHEA:12120]
  Function: Involved in the biosynthesis of ADP-glucose, a building block required for the elongation reactions to produce glycogen. Catalyzes the reaction between ATP and alpha-D-glucose 1-phosphate (G1P) to produce pyrophosphate and ADP-Glc.
  Evidence for the pathway: by sequence model

Pathway: glycogen biosynthesis (glycan biosynthesis) in Thermotoga neapolitana (strain ATCC 49049 / DSM 4359 / NBRC 107923 / NS-E).
